# DDB1 and CUL4 associated factors
Organism: Homo sapiens
Source: HGNC, mainclass

Members (16):
AMBRA1, DCAF1, DCAF10, DCAF11, DCAF12, DCAF13, DCAF15, DCAF16, DCAF17, DCAF4, DCAF5, DCAF6, DCAF7, DCAF8, DTL, WDTC1